Type: synthetic organic

Targets:
- M1 receptor [CHRM1] (allosteric modulator, neutral; pKd 5.1; human; PMID 9224827)
- M2 receptor [CHRM2] (allosteric modulator, neutral; pKd 4.2; human; PMID 9224827)
- M3 receptor [CHRM3] (allosteric modulator, neutral; pKd 5.2; human; PMID 9224827)
- M4 receptor [CHRM4] (allosteric modulator, positive; pKd 4.6; human; PMID 9224827)

Ligand: vinburnine